Data on one enzyme class from the literature (BRENDA) (part 2 of 10)
Reaction: nucleoside triphosphate + RNAn = diphosphate + RNAn+1
Natural substrates and products in Homo sapiens: nucleoside triphosphate + RNAn -> diphosphate + RNAn+1 (the hepatitis delta virus is an RNA virus that depends on DNA-dependent RNA polymerase for its transcription and replication. The association between human RNAP II and hepatitis delta virus RNA suggest two transcription start sites on both polarities of hepatitis delta virus RNA) [Greco-Stewart 2007]; nucleoside triphosphate + RNAn -> diphosphate + RNAn+1 [Reiner 2008, Sologub 2009, Fukuoh 2009, Tan 2010, Arnold 2012, Merkulova 2015]; two distinct forms, Pol Ialpha and Pol Ibeta. Both forms are catalytically active, but only Pol Ibeta can assemble into productive transcription initiation complexes. Regulation of Pol I transcription during cell cycle progression involving cytokines, and structural organization of mammalian rDNA repeats and the basal factors required for transcription initiation, overview. The activity of basal Pol I factors is regulated by posttranslational modifications [Drygin 2010]; nucleoside triphosphate + RNAn -> diphosphate + RNAn+1 (template is DNA, epigenetic control of rDNA transcription, regulation system of RNA polymerase, detailed overview) [Drygin 2010]; molecular mechanisms of transcription regulation in mitochondria, molecular organization of the human mitochondrial transcription initiation complex, overview [Sologub 2009]; RNA polymerase II phosphorylation during paused, active and poised transcription cycles with in itiation and elongation stages and at different phosphorylation stages, RNA polymerase II and histone modification profiles across genes in paused, active and poised states, and RNAPII regulation mechanisms at active genes, detailed overview. In embryonic stem cells, silent developmental regulator genes that are repressed by Polycomb are associated with a form of RNAPII that can elongate through coding regions but that lacks the post-translational modifications that are important for coupling RNA synthesis to co-transcriptional maturation [Brookes 2009]; nucleoside triphosphate + RNAn -> diphosphate + RNAn+1 (RNAPIIis recruited to gene promoters in a hypo-phosphorylated state) [Brookes 2009]; RNA pol III transcribes structural RNAs involved in RNA processing, U6 snRNA, and translation, tRNA. Mechanism of regulation of RNA pol III transcription by BRCA1, overview [Veras 2009]; TLS regulates both RNAPs II and III and supports the possibility that cross-regulation between RNA polymerases is important in maintaining normal cell growth [Tan 2010]
Natural substrates and products in Homo sapiens: ATP + RNAn -> diphosphate + RNAn+1 [Arnold 2012, Lu 2018]; the B2 family of short interspersed elements is transcribed into non-coding RNA by RNA polymerase III [Ponicsan 2013]; RNA polymerase III transcribes small untranslated RNAs that include tRNAs, 5S RNA, U6 RNA, and some microRNAs [Haurie 2010]
Substrates and products in Homo sapiens: nucleoside triphosphate + RNAn -> diphosphate + RNAn+1 (the enzyme requires DNA as template) [Jacob 1973, Steinberg 1990]; nucleoside triphosphate + RNAn -> diphosphate + RNAn+1 [Lo 2007]; nucleoside triphosphate + RNAn -> diphosphate + RNAn+1 (template is DNA) [Drygin 2010, Sologub 2009]; negative DNA supercoiling favors the induction of unpaired regions at some sequence motifs on dsDNA, substrate specificity and structural effects on activity, overview [Fukuoh 2009]; nucleoside triphosphate + RNAn -> diphosphate + RNAn+1 (DNA supercoiling-dependent and LSP-dependent RNA synthesis, three templates are used for in vitro RNA synthesis: the run-off template contains the light strand promoter, conserved sequence blocks, and heavy-strand origin. Promoter-independent RNA synthesis is dependent on DNA supercoiling and on TFB2M) [Fukuoh 2009]; nucleoside triphosphate + RNAn -> diphosphate + RNAn+1 (in vitro transcription reactions with ATP, CTP, 3'-methyl-GTP, UTP, and DNA) [Boeing 2010]; 2'-C-methyl-ATP + RNAn -> diphosphate + RNAn+1 (misincorporation frequency of approximately 1 in 7800 2'-C-methyl-ATP) [Arnold 2012]; 2'-deoxy-ATP + RNAn -> diphosphate + RNAn+1 (misincorporation) [Arnold 2012]; 3'-deoxy-ATP + RNAn -> diphosphate + RNAn+1 (misincorporation frequency of approximately 1 in 5 3'-dATP) [Arnold 2012]; GTP + RNAn -> diphosphate + RNAn+1 [Arnold 2012]; POLRMT can act as a primase in vitro and support lagging-strand DNA synthesis on a small 70 bp minicircle, overview [Fuste 2010]; ATP + RNAn -> diphosphate + RNAn+1 (the primer can be extended only in the presence of ATP. The length of the double-stranded region of RNA/DNA duplexes is important for the primer extension. The length of the double-stranded region of RNA/DNA duplexes is important for the primer extension performed by the enzyme. Under these in vitro conditions POLRMT has a preference for P/T duplexes with short hybridization regions) [Lu 2018]; incorporation of 2'-dATP or 2'-F-ATP does not lead to immediate chain termination, but the enzyme can not add the second 2'-dATP or 2'-F-ATP to the synthesized RNA [Lu 2018]
Metals and ions in Homo sapiens: Iron (RNA polymerase is a member of the iron-sulfur cluster protein family) [Hirata 2009]; Mg2+ [Tan 2010]; Mg2+ (two ions are required for polymerase-catalyzed nucleotide incorporation, binding structure, overview) [Arnold 2012]; Mg2+ (required) [Merkulova 2015]
Activators (+) in Homo sapiens: RNase P (required for Pol I and Pol III required) [Reiner 2008]; CK2 (is associated with Pol I, the initiation-competent subclass of Pol I, CK2 phosphorylates a number of proteins involved in Pol I transcription and pre-rRNA processing, including UBF, TIF-IA, SL1/TIF-IB, topoisomerase IIa, nucleolin, and nucleophosmin, overview) [Drygin 2010]; The activity of basal Pol I factors is regulated by posttranslational modifications [Drygin 2010]; PAF53 (a 53-kDa protein that is associated with Pol I, recruitment of Pol I to the pre-initiation complex requires the interaction of UBF with SL1/TIF-IB and with PAF53) [Drygin 2010]; TAFI protein (performs important tasks in transcription complex assembly, mediating specific interactions between the rDNA promoter and Pol I, thereby recruiting Pol I, together with a collection of Pol I-associated factors, to rDNA) [Drygin 2010]; TIF-IB/SL 1 (Pol I promoter specificity is conferred by TIF-IB/SL1, a protein complex containing the TATA binding protein and five TATA binding protein-associated factors, including TAFI110/95, TAFI68, TAFI48, TAFI35, and TAFI12) [Drygin 2010]; upstream binding factor (UBF, activates rRNA gene transcription by several means, for example, by recruiting Pol I to the rDNA promoter, by stabilizing binding of TIF-IB/SL1, and by displacing nonspecific DNA binding proteins such as histone H1. And UBF has additional roles in regulation of Pol I promoter escape and transcription elongation) [Drygin 2010]; TFB2 (the essential initiation factor forms a network of interactions with DNA near the transcription start site and facilitates promoter melting but may not be essential for promoter recognition, TFB2 bridges upstream and downstream promoter contacts of the initiation complex, mapping of TFB2-DNA interactions at the transcription start site, overview) [Sologub 2009]; RNA polymerase complex with associated proteins, overview [Brookes 2009]; TFB2M (the requirement for TFB2M in transcription of dsDNA is that it can stabilize an incompletely single-stranded template established by negative supercoiling) [Fukuoh 2009]; the RNA polymerase complex requires several transcription factors for activity, e.g. the general transcription factors, TBP, TFIIA, TFIIB, TFIIF, and TFIIE [Boeing 2010]; transcription factor TFIIIB (proper initiation by RNA pol III requires the transcription factor TFIIIB. Gene-external U6 snRNA transcription requires TFIIIB consisting of Bdp1, TBP, and Brf2. Transcription from the gene internal tRNA promoter requires TFIIIB composed of Bdp1, TBP, and Brf1. Breast cancer susceptibility gene 1, BRCA1, inhibits TFIIB, which interacts with the BRCA1 C-terminal region domain of Fcp1p, an RNA polymerase II phosphatase, TFIIIB regulation network, overview) [Veras 2009]
Inhibitors (-) in Homo sapiens: Tagetitoxin (inhibition of RNA polymerase III) [Steinberg 1990]; inactivation of RNase P, by knockdown of RNase P subunits Rpp21, Rpp29 or Rpp38 by RNA interference, reduces the level of nascent transcription by Pol I, and more considerably that of Pol III, e.g. causing marked reduction in transcription of rDNA by Pol I [Reiner 2008]; oncogenes and tumor suppressors control Pol I transcription, overview. Development of drugs that target the Pol I transcription machinery at different points, overveiw [Drygin 2010]; TFAM (DNA packaging by TFAM makes the DNA more resistant to unwinding) [Fukuoh 2009]; 1-(3-C-ethynyl-beta-D-ribo-pentofuranosyl)cytosine (i.e. ECyd, TAS-106, a antitumor ribonucleoside that inhibits RNA polymerase, acts synergistically in inhibiting A-549 cancer cell growth and in tumor growth in vivo. The compound also inhibits the checkpoint-associated protein, the expression of Chk1 protein and the phosphorylation of Chk1 and Chk2, antitumour effects in combination with cisplatin, overview) [Kazuno 2009]; 3'-ethynylcytidine-5'-triphosphate (i.e. ECTP, competitive inhibition in the presence of isolated nuclei from FM3A mouse tumor cells) [Kazuno 2009]; breast cancer susceptibility gene 1 (BRCA1, inhibits RNA pol III via inhibition of the essential transcription factor TFIIIB, mechanism, overview. BRCA1 is a tumor suppressor playing a role in DNA repair, cell cycle regulation, apoptosis, genome integrity, and ubiquitination, and it BRCA1 has a conserved N-terminal RING domain, an activation domain 1, AD1, and an acidic C-terminal domain, BRCA1 C-terminal region. Interaction with TFIIIB occurs via the BRCA1 C-terminal region domain of Fcp1p, an RNA polymerase II phosphatase. RNA pol III inhibition involves the TFIIB family members Brf1 and Brf2, overview) [Veras 2009]; protein TLS (translocated in liposarcoma, a protein originally identified as the product of a chromosomal translocation, which associates with both RNAP II and the spliceosome, also represses transcription by RNAP III. It represses transcription from all three classes of RNAP III promoters in vitro and to associates with RNAP III genes in vivo. Depletion of TLS by siRNA in HeLa cells resulted in increased steady-state levels of RNAP III transcripts as well as increased RNAP III and TBP occupancy at RNAP III-transcribed genes) [Tan 2010]; Top1 inhibition favors Pol II escape from a promoter-proximal pausing site of the human HIF-1alpha gene in living cells. Top1 inhibition can trigger a transcriptional stress, involving antisense transcription and increased chromatin accessibility, which is dependent on cdk activity and deregulated Pol II pausing [Baranello 2010]
Inhibitors (-) in Homo sapiens: POLRMT is an off target for antiviral ribonucleoside analogues, unique mechanisms of mitochondrial transcription inhibition, overview [Arnold 2012]; B2 RNA (the about 180-nt B2 RNA potently represses mRNA transcription by binding tightly to RNA polymerase II and assembling with it into complexes on promoter DNA, where it keeps the polymerase from properly engaging the promoter DNA. The C-terminal domain of the largest Pol II subunit is not involved. B2 RNA binds Pol II and assembles into complexes at promoters. Binding site anaylsis usig Pol II peptides, binding structure, and mechanism of transcriptional repression by B2 RNA, detailed overview) [Ponicsan 2013]; ML-60218 (treatment of A-549 cells with the Pol III inhibitor ML-60218 decreased the cytosolic RNA:DNA hybrid staining) [Koo 2015]; 2'-C-ethynyl-7-deaza-ATP (causes immediate chain termination) [Lu 2018]; 2'-C-Me-ATP (causes immediate chain termination) [Lu 2018]; 3'-dATP (causes immediate chain termination) [Lu 2018]; ara-ATP (causes partial chain termination) [Lu 2018]
Function in Homo sapiens: physiological function (detailed overview) [Drygin 2010]; physiological function (POLRMT is a key molecule of the core complex of the mitochondrial transcription machinery which assembles at promoter sequences on both strands of mtDNA, termed the L-strand promoter and H-strand promoter) [Fukuoh 2009]; physiological function (RNA pol III is involved in regulating the growth rate of cells) [Veras 2009]; malfunction (DNA topoisomerase I inhibition by camptothecin induces escape of RNA polymerase II from promoter-proximal pause site, antisense transcription and histone acetylation at the human HIF-1alpha gene locus) [Baranello 2010]; evolution (human mitochondrial RNA polymerase is distantly related to the bacteriophage T7 class of single-subunit RNAPs with a probably similar mechanisms for nucleotide binding, substrate selection and catalysis/nucleotidyl transfer. The C-terminal domain contains the regions of highest similarity to the phage RNAPs. Early in the evolution of eukaryotes there has been a switch from a multi-subunit prokaryotic polymerase to a single-subunit, phage-derived polymerase, encoded in the nuclear genome and imported into the mitochondria, to serve as the transcriptase of the mitochondrial genome. The POLRMT CTD is characteristic of the Pol I family of nucleic acid polymerases, typically described as resembling the shape of a cupped right hand, containing the fingers, palm and thumb subdomains. The palm subdomain contains several key structural motifs that are highly conserved among the different classes of nucleic acid polymerases) [Arnold 2012]; malfunction (at lower concentrations, pyrimidine nucleoside analogs have the potential to more easily inhibit mitochondrial transcription and mediate toxicity, given the ability to be readily phosphorylated and serve as efficient substrates for the enzyme) [Arnold 2012]; POLRMT distinct mechanisms for promoter recognition and transcription initiation, kinetic mechanism for POLRMT-catalyzed nucleotide incorporation, and structure-function relationship, nucleotidyl transfer and the nucleotide-addition cycle, detailed overview [Arnold 2012]; physiological function (the enzyme is required for expression of 13 subunits of the respiratory chain complexes involved in oxidative phosphorylation and two rRNAs and 22 tRNAs, required for mitochondrial translation. In addition to its role in transcription, in the mitochondria, POLRMT serves as the primase for mitochondrial DNA replication. Mechanisms and species specificity for promoter recognition, overview. Complex formation between the enzyme and the other transcription factors at the promoter, the structural elements of the enzyme are repositioned in such a way as to allow for specific promoter recognition, open complex formation and transcription initiation) [Arnold 2012]
Function in Homo sapiens: malfunction (replication intermediates associated with an unusually prolonged delay in the initiation of second strand DNA synthesis are enhanced by combined shRNA and dsRNA POLRMT gene silencing) [Fuste 2010]; physiological function (mitochondrial DNA is replicated by a unique enzymatic machinery involving the POLRMT-mediated initiation of primer synthesis from a poly-dT stretch in the single-stranded loop region of the light-strand origin of DNA replication, when the single-stranded origin of DNA replication is exposed and adopts a stem-loop structure. The poly-dT repeat region of origin of DNA replication is an essential element for primer synthesis. POLRMT can function as an origin-specific primase in mammalian mitochondria, overview) [Fuste 2010]; malfunction (suppression of subunit RPC32alpha expression by siRNAs impedes anchorage-independent growth of HeLa cells, whereas ectopic expression of RPC32alpha in IMR90 fibroblasts enhances cell transformation and dramatically changes the expression of several tumor-related mRNAs and that of a subset of Pol III RNAs) [Haurie 2010]; physiological function (increased Pol III transcription accompanies or causes cell transformation. RPC32beta subunit-containing isozyme Pol IIIbeta is ubiquitously expressed and essential for growth of human cells. RPC32alpha subunit-containing isozyme Pol IIIalpha is dispensable for cell survival, with expression being restricted to undifferentiated ES cells and to tumor cells. Dramatic changes in 5S RNA, U6 RNA, and 7SKRNA expression are specifically caused by ectopic expression of RPC32alpha and not due to a general deregulation of transcription) [Haurie 2010]; physiological function (RNA polymerase III regulates the presence of cytosolic RNA:DNA hybrids and miRNA biogenesis in various human cells. RNA:DNA hybrids exist in the cytosol of various human cells and are mediated by RNA polymerase III, which regulates the microRNA machinery, cytosolic RNA:DNA hybrids may have physiological relevance to miRNA machinery and RNA transport, miRNA expression analysis, RNA transport and mRNA surveillance pathways are potential targets of Pol III-modulated miRNAs, overview. Inhibition of the DNA damage response has no effect on the presence of RNA:DNA hybrids in the cytosol, and the levels of cytosolic RNA:DNA hybrids are not modulated by genotoxic replication inhibitors) [Koo 2015]
Expression in Homo sapiens: down-regulated (mitotic silencing of Pol I transcription is caused by Cdk1/cyclin B-dependent phosphorylation of a single threonine residue Thr852 at TAFI110 that impairs the interaction of SL1/TIF-IB with UBF) [Drygin 2010]; up-regulated (at the end of mitosis, Cdc14B, a phosphatase that is sequestered in an inactive state in the nucleolus during interphase and is released from rDNA during mitosis, dephosphorylates Thr852, thereby activating SL1 and relieving mitotic repression of Pol I transcription) [Drygin 2010]
Localisation in Homo sapiens: nucleus [Jacob 1973, Drygin 2010, Brookes 2009, Kazuno 2009, Boeing 2010, Veras 2009, Merkulova 2015]; nucleus (RNase P and Pol I are located at the promoter and coding region of rDNA) [Reiner 2008]; mitochondrion [Sologub 2009, Fukuoh 2009, Arnold 2012, Fuste 2010, Koo 2015, Lu 2018]; the enzyme is encoded in the nucleus [Arnold 2012]; nucleus (isozyme Pol IIIalpha and Pol IIIbeta, primarily) [Haurie 2010]; cytosol [Koo 2015]; nucleus (Pol III is present mostly in the nucleus) [Koo 2015]
Source tissue in Homo sapiens: HeLa cell [Jacob 1973, Steinberg 1990, Reiner 2008, Veras 2009, Tan 2010, Haurie 2010]; carcinoma cell [Drygin 2010, Kazuno 2009, Baranello 2010]; fibroblast [Drygin 2010, Baranello 2010]; lung [Drygin 2010]; aside from growth-dependent regulation, Pol I transcription also oscillates during cell cycle progression. Transcription is maximal during S- and G2-phase, subsides during mitosis, and then slowly recovers during G1-phase [Drygin 2010]; embryonic stem cell (in embryonic stem cells, silent developmental regulator genes that are repressed by Polycomb are associated with a form of RNAPII that can elongate through coding regions but that lacks the post-translational modifications that are important for coupling RNA synthesis to co-transcriptional maturation) [Brookes 2009]; RNAPII complexes are also located at silent genes in promoter-proximal paused configurations that provide dynamic transcriptional regulation downstream from initiation [Brookes 2009]; A-549 cell [Kazuno 2009, Koo 2015]; lung cancer cell [Kazuno 2009]; oral cancer cell [Kazuno 2009]; JURKAT cell [Boeing 2010, Baranello 2010]; HCC-1937 cell [Veras 2009]; HEK-293 cell [Veras 2009]; MCF-7 cell [Veras 2009]; HCT-116 cell [Baranello 2010]; MRC-5 cell [Baranello 2010]; fibroblast (IMR90 fibroblasts) [Haurie 2010]; A-431 cell [Merkulova 2015]; epidermoid carcinoma cell [Merkulova 2015]; placenta (mature) [Merkulova 2015]
Post-translational modification in Homo sapiens: The activity of basal Pol I factors is regulated by posttranslational modifications, overview, e.g. acetylation is a posttranslational modification that regulates the activity of basal Pol I transcription factors, including UBF and SL1/TIF-IB [Drygin 2010]; in embryonic stem cells, silent developmental regulator genes that are repressed by Polycomb are associated with a form of RNAPII that can elongate through coding regions but that lacks the post-translational modifications that are important for coupling RNA synthesis to co-transcriptional maturation [Brookes 2009]; phosphoprotein (RNAPIIis recruited to gene promoters in a hypophosphorylated state, but is phosphorylated at Ser5, Ser7, and Ser2. Its escape from the promoter requires TFIIH-mediated phosphorylation of Ser5, the onset of productive elongation requires P-TEFb, which phosphorylates Ser2 residues of the RNAPII C-terminal domain to produce stable elongation complexes. Absence of Ser 2Pat poised RNAPIIcomplexes is likely to disrupt co-transcriptional RNAmaturation and histone modification to help maintain the silent state, whereas binding and transcription by RNAPII counteract Polycomb-mediated chromatin condensation) [Brookes 2009]; phosphoprotein (RNAPII C-terminal heptarepeat domain is subject to phosphorylation, e.g. at Ser5 and Ser7, during initiation and elongation of transcription by RNA polymerase II, e.g. by cyclin-dependent kinase 7, CDK7. Phosphorylation of both Ser5 and Ser7 is fully dependent on the cofactor complex Mediator. A subform of Mediator associated with an active RNAPII is critical for preinitiation complex formation and CTD phosphorylation. Free RNAPII that is recruited to templates in the absence of Mediator is not efficiently phosphorylated by CDK7. The Mediator-RNAPII complex independently recruits TFIIB and CDK7 to core promoter regions. CDK7 phosphorylates Ser7 selectively in the context of an intact preinitiation complex, inhibition by roscovitine, molecular mechanisms, overview) [Boeing 2010]; glycoprotein (the three subunits are simultaneously glycosylated in vivo by O-N-acetylglucosamine residues, glycosylation and phosphorylation of the three subunits is dynamic and differs between the subunits, , also depending on the physiological state of the cell, overview) [Merkulova 2015]; phosphoprotein (the three subunits are simultaneously phosphorylated on serine and threonine residues in vivo, glycosylation and phosphorylation of the three subunits is dynamic and differs between the subunits, , also depending on the physiological state of the cell, overview) [Merkulova 2015]
Variants in Homo sapiens: G711K/N926S/N1103S/N1117S (site-directed mutagenesis, the mutant mitoRNAP that lacks four natural hydroxylamine cleavage sites) [Sologub 2009]; combined shRNA and dsRNA POLRMT gene silencing [Fuste 2010]; suppression of subunit RPC32alpha expression in HeLa cells by siRNAs. Levels of p53 and lamin A/C are dramatically downregulated by ectopic RPC32alpha expression, but either unchanged (lamin A/C) or moderately increased (p53) by ectopic RPC32beta subunit expression [Haurie 2010]; for genetic inhibition of Pol III, A549 cells are transfected with siRNA against POLR3G (siPOLR3G_1 and siPOLR3G_2), a subunit of the Pol III complex, or negative control siRNA [Koo 2015]
Subunits in Homo sapiens: monomer [Sologub 2009]; monomer (the enzyme consists of three distinct regions, a catalytic C-terminal polymerase domain (residues 648-1230), an N-terminal domain (residues 369-647) and an N-terminal extension (residues 1-368), domain architecture, overview. The POLRMT C-terminal domain is characteristic of the Pol I family of nucleic acid polymerases, typically described as resembling the shape of a cupped right hand, containing the fingers, palm and thumb subdomains. The palm subdomain contains several key structural motifs that are highly conserved among the different classes of nucleic acid polymerases. The N-terminal extension contains the mitochondrial targeting sequence (residues 1-41), a large, flexible region of unknown structure (residues 42-217) and a pentatricopeptide repeat domain (residues 218-368). The pentatricopeptide repeat domain is connected to the N-terminal domain via a short proline-rich linker region that likely functions as a spacer connecting the two domains. The pentatricopeptide repeat domain consists of two tandem PPR motifs, the domnain contains nine alpha-helices of which four comprise the pentatricopeptide repeat motifs) [Arnold 2012]; subunits with molecular weights of 60 kDa and 45 kDa and a subunit with a molecular weight of 52 kDa (which is probably one of the basal transcription factors of RNA polymerase III) are modified in the composition of the enzyme isolated from human cells. The three subunits are simultaneously phosphorylated and glycosylated [Merkulova 2015]
pH optimum in Homo sapiens: 7.9 (assay at) [Tan 2010, Merkulova 2015]
Temperature optimum in Homo sapiens: 35 °C (assay at) [Sologub 2009]; 37 °C (assay at) [Fukuoh 2009]; 30 °C (assay at) [Tan 2010]
Crystal structure in Homo sapiens: crystal structure anaysis [Arnold 2012]
Cloning in Homo sapiens: expressed in HEK-293T cells, HAT-1080 cells, and Magi cells [Lo 2007]; expression of the N-terminally His6-tagged intein fusion mitoRNAP protein [Sologub 2009]; stable ectopic expression of subunit RPC32alpha in IMR90 fibroblasts [Haurie 2010]; expression in Escherichia coli [Lu 2018]
Purification in Homo sapiens: RNA polymerase III subunits isolation from A-431 cells and placenta cell nuclei by anion exchange chromatography and ultrafiltration [Merkulova 2015]
Application in Homo sapiens: drug development (development of drugs that target the Pol I transcription machinery at different points for use in cancer therapies, overview) [Drygin 2010]

Enzyme: EC 2.7.7.6: DNA-directed RNA polymerase.
Protein in Homo sapiens: studied in [Jacob 1973, Steinberg 1990, Greco-Stewart 2007, Lo 2007, Reiner 2008, Drygin 2010, Sologub 2009, Hirata 2009, Brookes 2009, Fukuoh 2009, Kazuno 2009, Boeing 2010, Veras 2009, Tan 2010, Baranello 2010, Arnold 2012, Ponicsan 2013, Fuste 2010, Haurie 2010, Merkulova 2015, Koo 2015]; POLRMT (O00411) [Lu 2018]
Names used in Homo sapiens: RNAP II [Greco-Stewart 2007, Tan 2010]; Pol II [Lo 2007, Baranello 2010, Ponicsan 2013]; pol III [Lo 2007, Reiner 2008, Haurie 2010, Koo 2015]; RNA polymerase II [Lo 2007, Brookes 2009, Boeing 2010, Baranello 2010, Ponicsan 2013]; RNA polymerase III [Lo 2007, Reiner 2008, Veras 2009, Tan 2010, Ponicsan 2013, Haurie 2010, Merkulova 2015, Koo 2015]; Pol I [Reiner 2008, Drygin 2010]; RNA polymerase I [Reiner 2008, Drygin 2010]; mitoRNAP [Sologub 2009]; the enzyme belongs to the single-subunit, T7-like mitochondrial RNAP family [Sologub 2009]; RNA polymerase [Sologub 2009, Hirata 2009, Kazuno 2009]; RNAP [Sologub 2009, Hirata 2009]; T7 RNAP [Sologub 2009]; T7-like RNA polymerase [Sologub 2009]; RNA polymerase is a member of the iron-sulfur cluster protein family [Hirata 2009]; RNAPII [Brookes 2009, Boeing 2010]; mitochondrial RNA polymerase [Fukuoh 2009, Arnold 2012, Fuste 2010]; POLRMT [Fukuoh 2009, Arnold 2012, Fuste 2010, Lu 2018]; RNA pol III [Veras 2009]; RNAP III [Tan 2010]; h-mtRNAP [Arnold 2012]; Pol IIIalpha [Haurie 2010]; Pol IIIbeta [Haurie 2010]; PolIII [Koo 2015]; DNA-dependent RNA polymerase [Lu 2018]

References:
[Jacob 1973] Jacob, S.T. Mammalian RNA polymerases (1973), Prog. Nucleic Acid Res. Mol. Biol., 13, 93-126.
[Steinberg 1990] Steinberg, T.H.; Mathews, D.E.; Durbin, R.D.; Burgess, R.R. Tagetitoxin: a new inhibitor of eukaryotic transcription by RNA polymerase III (1990), J. Biol. Chem., 265, 499-505.
[Greco-Stewart 2007] Greco-Stewart, V.S.; Miron, P.; Abrahem, A.; Pelchat, M. The human RNA polymerase II interacts with the terminal stem-loop regions of the hepatitis delta virus RNA genome (2007), Virology, 357, 68-78.
[Lo 2007] Lo, H.; Chang, T.; Yam, P.; Marcovecchio, P.M.; Li, S.; Zaia, J.A.; Yee, J. Inhibition of HIV-1 replication with designed miRNAs expressed from RNA polymerase II promoters (2007), Gene Ther., 14, 1503-1512.
[Reiner 2008] Reiner, R.; Krasnov-Yoeli, N.; Dehtiar, Y.; Jarrous, N. Function and assembly of a chromatin-associated RNase P that is required for efficient transcription by RNA polymerase I (2008), PLoS ONE, 3, e4072.
[Drygin 2010] Drygin, D.; Rice, W.G.; Grummt, I. The RNA polymerase I transcription machinery: an emerging target for the treatment of cancer (2010), Annu. Rev. Pharmacol. Toxicol., 50, 131-156.
[Sologub 2009] Sologub, M.; Litonin, D.; Anikin, M.; Mustaev, A.; Temiakov, D. TFB2 is a transient component of the catalytic site of the human mitochondrial RNA polymerase (2009), Cell, 139, 934-944.
[Hirata 2009] Hirata, A.; Murakami, K.S. Archaeal RNA polymerase (2009), Curr. Opin. Struct. Biol., 19, 724-731.
[Brookes 2009] Brookes, E.; Pombo, A. Modifications of RNA polymerase II are pivotal in regulating gene expression states (2009), EMBO Rep., 10, 1213-1219.
[Fukuoh 2009] Fukuoh, A.; Ohgaki, K.; Hatae, H.; Kuraoka, I.; Aoki, Y.; Uchiumi, T.; Jacobs, H.T.; Kang, D. DNA conformation-dependent activities of human mitochondrial RNA polymerase (2009), Genes Cells, 14, 1029-1042.
[Kazuno 2009] Kazuno, H.; Fujioka, A.; Fukushima, M.; Wataya, Y.; Matsuda, A.; Sasaki, T. 1-(3-C-Ethynyl-beta-D-ribo-pentofuranosyl)cytosine (ECyd, TAS-106), a novel potent inhibitor of RNA polymerase, potentiates the cytotoxicity of CDDP in human cancer cells both in vitro and in vivo (2009), Int. J. Oncol., 34, 1373-1380.
[Boeing 2010] Boeing, S.; Rigault, C.; Heidemann, M.; Eick, D.; Meisterernst, M. RNA polymerase II C-terminal heptarepeat domain Ser-7 phosphorylation is established in a mediator-dependent fashion (2010), J. Biol. Chem., 285, 188-196.
[Veras 2009] Veras, I.; Rosen, E.M.; Schramm, L. Inhibition of RNA polymerase III transcription by BRCA1 (2009), J. Mol. Biol., 387, 523-531.
[Tan 2010] Tan, A.Y.; Manley, J.L. TLS inhibits RNA polymerase III transcription (2010), Mol. Cell. Biol., 30, 186-196.
[Baranello 2010] Baranello, L.; Bertozzi, D.; Fogli, M.V.; Pommier, Y.; Capranico, G. DNA topoisomerase I inhibition by camptothecin induces escape of RNA polymerase II from promoter-proximal pause site, antisense transcription and histone acetylation at the human HIF-1alpha gene locus (2010), Nucleic Acids Res., 38, 159-171.
[Arnold 2012] Arnold, J.J.; Smidansky, E.D.; Moustafa, I.M.; Cameron, C.E. Human mitochondrial RNA polymerase: structure-function, mechanism and inhibition (2012), Biochim. Biophys. Acta, 1819, 948-960.
[Ponicsan 2013] Ponicsan, S.L.; Houel, S.; Old, W.M.; Ahn, N.G.; Goodrich, J.A.; Kugel, J.F. The non-coding B2 RNA binds to the DNA cleft and active-site region of RNA polymerase II (2013), J. Mol. Biol., 425, 3625-3638.
[Fuste 2010] Fuste, J.M.; Wanrooij, S.; Jemt, E.; Granycome, C.E.; Cluett, T.J.; Shi, Y.; Atanassova, N.; Holt, I.J.; Gustafsson, C.M.; Falkenberg, M. Mitochondrial RNA polymerase is needed for activation of the origin of light-strand DNA replication (2010), Mol. Cell, 37, 67-78.
[Haurie 2010] Haurie, V.; Durrieu-Gaillard, S.; Dumay-Odelot, H.; Da Silva, D.; Rey, C.; Prochazkova, M.; Roeder, R.G.; Besser, D.; Teichmann, M. Two isoforms of human RNA polymerase III with specific functions in cell growth and transformation (2010), Proc. Natl. Acad. Sci. USA, 107, 4176-4181.
[Merkulova 2015] Merkulova, N.; Sedova, V. Modified in vivo subunits of DNA-dependent RNA polymerase III in mammals (2015), Cell Tissue Biol., 9, 284-289.
[Koo 2015] Koo, C.X.; Kobiyama, K.; Shen, Y.J.; LeBert, N.; Ahmad, S.; Khatoo, M.; Aoshi, T.; Gasser, S.; Ishii, K.J. RNA polymerase III regulates cytosolic RNA:DNA hybrids and intracellular microRNA expression (2015), J. Biol. Chem., 290, 7463-7473.
[Lu 2018] Lu, G.; Bluemling, G.R.; Mao, S.; Hager, M.; Gurale, B.P.; Collop, P.; Kuiper, D.; Sana, K.; Painter, G.R.; De La Rosa, A.; Kolykhalov, A.A. Simple in vitro assay to evaluate the incorporation efficiency of ribonucleotide analog 5-triphosphates into RNA by human mitochondrial DNA-dependent RNA polymerase (2018), Antimicrob. Agents Chemother., 62, e01830-17 .